MNXR103326: Peroxisomal acyl CoA thioesterase

Reaction: tetracosanoyl-CoA + H2O = Tetracosanoate n C240 + CoA
Not balanced or not checked.
Compounds:
- tetracosanoyl-CoA (MNXM1104012; chebi:65052), C45H78N7O17P3S, charge -4, SMILES CCCCCCCCCCCCCCCCCCCCCCCC(=O)SCCNC(=O)CCNC(=O)[C@H](O)C(C)(C)COP(=O)([O-])OP(=O)([O-])OC[C@H]1O[C@@H](N2C=NC3=C2N=CN=C3N)[C@H](O)[C@@H]1OP(=O)([O-])[O-]
- H2O (WATER; mnx:WATER), H2O, charge 0, SMILES [H]O[H]
- Tetracosanoate n C240 (MNXM114383; biggM:ttc)
- CoA (MNXM727276; chebi:57287), C21H32N7O16P3S, charge -4, SMILES CC(C)(COP(=O)([O-])OP(=O)([O-])OC[C@H]1O[C@@H](N2C=NC3=C2N=CN=C3N)[C@H](O)[C@@H]1OP(=O)([O-])[O-])[C@@H](O)C(=O)NCCC(=O)NCCS

The same reaction in each source database:
- BiGG PTE12x (Peroxisomal acyl CoA thioesterase): Coenzyme A + H+ + Tetracosanoate  n C240  C24H47O2 = H2O H2O + Tetracosanoyl CoA   n C240CoA  C45H78N7O17P3S
